# Prolow-density lipoprotein receptor-related protein 1 complex
Organism: Homo sapiens
Complex Portal accession: CPX-4310
Also called: Cluster of differentiation 91 receptor complex; CD91 receptor complex; CD91 receptor dimer; alpha2-macroglobulin receptor complex; alpha2MR complex; TbetaR-V complex; Low density lipoprotein receptor-related complex; LRP-1 complex; LRP-1 dimer; LDL receptor complex
Assembly: Heterodimer

Endocytic, low-densitiy lipoprotein receptor involved in two major processes, as scavenger receptor in the internalisation of extracellular molecules and their clearance via the endosome and as transducer of multiple intracellular signal pathways. Often acts in corporation with other cell-surface receptors. LRP-1 is recycled to the plasma membrane. Involved in cholesterol import and clearance of a range of toxins. Ligands range from matrix metalloproteinases (MMP) and urokinase-type plasminogen activator (uPA-uPAR, CPX-487) or tissue-type plasminogen activator (Plat/tPA, P00750), bound directly to LRP-1 or in complex with their target inhibitor, e.g. plasminogen activator inhibitor type 1 (SERPINE1/PAI-1, CPX-483 and CPX-494), to amyloid-beta peptides. Instead of being internalised, LRP-1 ligands may also shed the extracellular domains of the alpha and beta chains resulting in an extracellular, soluble LRP-1 (sLRP-1) decoy receptor. Affects a variety of pathophysiological processes including lipid metabolism, neurodegenerative diseases (e.g. Alzheimer's disease), blood-brain-barrier integrity, cardiovascular disease, atherosclerosis and cancer.

Properties: Processed by FURIN (P09958) into two chains, an 515-kDa alpha subunit that has the majority of ligand binding sites and a 85-kDa beta subunit. LRP-1 contains multiple clusters of complement-like repeats (IPR011042) of varying length, with each cluster preceded by an EGF-precursor homology region. Ligands are probably recognized by selected clusters of these repeats.

Gene Ontology: positive regulation of cholesterol transport (GO:0032376); low-density lipoprotein receptor complex (GO:0062136); low-density lipoprotein particle receptor activity (GO:0005041); transmembrane signaling receptor activity (GO:0004888); early endosome (GO:0005769); receptor internalization (GO:0031623); plasma membrane (GO:0005886)

Components:
1. LRP1 processed chain (Prolow-density lipoprotein receptor-related protein 1, UniProt Q07954-PRO_0000302750), 1 copy
2. LRP1 processed chain (Prolow-density lipoprotein receptor-related protein 1, UniProt Q07954-PRO_0000302751), 1 copy

Disease: Keratosis follicularis spinulosa decalvans [MONDO:0000136]: a rare genodermatosis occurring during infancy or childhood, predominantly affecting males, and characterized by diffuse follicular hyperkeratosis associated with progressive cicatricial alopecia of the scalp, eyebrows and eyelashes. Additional findings can include photophobia, corneal dystrophy, facial erythema, and/or palmoplantar keratoderma.; Atherosclerosis [EFO:0003914]: a build-up of fatty material and calcium deposition in the arterial wall resulting in partial or complete occlusion of the arterial lumen.; Alzheimer's disease [MONDO:0004975]: a progressive, neurodegenerative disease characterized by loss of function and death of nerve cells in several areas of the brain leading to loss of cognitive function such as memory and language.; Cancer [MONDO:0004992]: a tumor composed of atypical neoplastic, often pleomorphic cells that invade other tissues. Malignant neoplasms often metastasize to distant anatomic sites and may recur after excision. The most common malignant neoplasms are carcinomas (adenocarcinomas or squamous cell carcinomas), Hodgkin and non-Hodgkin lymphomas, leukemias, melanomas, and sarcomas.; Multiple sclerosis [MONDO:0005301]: a progressive autoimmune disorder affecting the central nervous system resulting in demyelination. Patients develop physical and cognitive impairments that correspond with the affected nerve fibers.; Proliferative diabetic retinopathy [EFO:0009322]: advanced retinopathy due to diabetes mellitus characterized by the formation of new vessels in the retina. The new vessels are abnormal and fragile. If hemorrhage occurs due to the vascular fragility, there is increased risk of vision loss or blindness.; Ischemic cardiomyopathy [EFO:0001425]: a cardiomyopathy in which a weakness in the muscle of the heart due to inadequate oxygen delivery to the myocardium with coronary artery disease being the most common cause.; Renal fibrosis [EFO:1001517]: a final common manifestation of a wide variety of chronic kidney diseases characterized by glomerulosclerosis and tubulointerstitial fibrosis.; Keratosis pilaris atrophicans [MONDO:0018855]: an uncommon form of keratosis pilaris in which there are scar-like follicular depressions and loss of hair.
Evidence: biological system reconstruction evidence based on inference from background scientific knowledge used in manual assertion (ECO:0005547)
References: PMID 11854021, PMID 23936774, PMID 12888553, PMID 12598530, PMID 14645246, PMID 26005850, PMID 19718435, PMID 25514242, PMID 18566402